Transcription factor: ZBTB14 (zinc finger and BTB domain containing 14)
Species: Homo sapiens
Database: CollecTRI
Content: signed transcription factor to target gene interactions collected from curated and text-mined resources

Activated targets (2):
- FHL2 (four and a half LIM domains 2): ExTRI, TRRUST; PMID 21540083
- TESC (tescalcin): ExTRI, NTNU curated; PMID 20540995

Repressed targets (2):
- ACTB (actin beta): ExTRI, GEREDB; PMID 9092617
- MYC (MYC proto-oncogene, bHLH transcription factor): ExTRI, GOA, SIGNOR; PMID 10080939, 10936031, 8367294, 9092617, 9618270

Targets with no sign in the literature, counted as activated by default (3):
- RPL32 (ribosomal protein L32): ExTRI; PMID 16805315, 17714511
- SLC6A3 (solute carrier family 6 member 3): ExTRI, GEREDB, TFactS; PMID 14706637
- ZBTB14 (zinc finger and BTB domain containing 14): ExTRI; PMID 9618270
